Compound: Styrene-butadiene copolymer
KEGG compound C19575

Properties:
- Formula: (C8H8)n. (C4H6)n

Comment:
- copolymer of 1,3-Butadiene and Styrene

Cross-references:
- CAS: 9003-55-8
- PubChem: 124490247
- ChEBI: 82570
